Lemborexant Drug Metabolism (PW132552)

Organism: Homo sapiens
Category: Metabolic

Description:
Lemborexant is a drug that is not metabolized by the human body as determined by current research and biotransformer analysis. Lemborexant passes through the liver and is then excreted from the body mainly through the kidney.

Proteins:
Solute carrier organic anion transporter family member 1B1 (SLCO1B1, Q9Y6L6)

Compounds and other labels in the diagram:
Liver

References:
PMID 29126136